# SEA/GATOR complex protein SEA4/MIOS
KEGG ortholog K20407
Symbol: MIOS, MIO, SEA4

Pathways:
  mTOR signaling pathway (map04150)

Functional classification:
  KEGG Orthology (KO) > Brite Hierarchies > Protein families: genetic information processing > Membrane trafficking
  Membrane trafficking > Autophagy > Other autophagy associated proteins > SEACAT/GATOR2 complex

Genes in model organisms:
  Homo sapiens (human): MIOS
  Mus musculus (house mouse): Mios
  Drosophila melanogaster (fruit fly): mio
  Saccharomyces cerevisiae (budding yeast): SEA4
  Rattus norvegicus (rat): Mios
  Danio rerio (zebrafish): mios
  Schizosaccharomyces pombe (fission yeast): sea4

References:
  Iida T and Lilly MA. missing oocyte encodes a highly conserved nuclear protein required for the maintenance of the meiotic cycle and oocyte identity in Drosophila. Development 131:1029-39 (2004) doi:10.1242/dev.01001
